mifamurtide
Homo sapiens, Comparative Toxicogenomics Database, MeSH C037144

Mifamurtide results in increased expression of protein:
- F3 (PMID 25569083)
